perfluorooctane sulfonic acid (part 2 of 5)
Gadus morhua, Comparative Toxicogenomics Database, MeSH C076994

- [Hydrocarbons, Chlorinated co-treated with pentabromodiphenyl ether co-treated with perfluorooctane sulfonic acid] results in decreased expression of BACH2 mRNA (PMID 37528559)
- [perfluorooctane sulfonic acid co-treated with perfluorooctanoic acid co-treated with perfluoro-n-nonanoic acid] results in increased expression of BAG2 mRNA (PMID 33138996)
- [perfluorooctane sulfonic acid co-treated with perfluorooctanoic acid co-treated with perfluoro-n-nonanoic acid] results in increased expression of BAG3 mRNA (PMID 33138996)
- [Hydrocarbons, Chlorinated co-treated with pentabromodiphenyl ether co-treated with perfluorooctane sulfonic acid] results in decreased expression of BBS4 mRNA (PMID 37528559)
- [perfluorooctane sulfonic acid co-treated with perfluorooctanoic acid co-treated with perfluoro-n-nonanoic acid] results in increased expression of BCAM mRNA (PMID 33138996)
- [perfluorooctane sulfonic acid co-treated with perfluorooctanoic acid co-treated with perfluoro-n-nonanoic acid] results in increased expression of BCAR1 mRNA (PMID 33138996)
- [perfluorooctane sulfonic acid co-treated with perfluorooctanoic acid co-treated with perfluoro-n-nonanoic acid] results in decreased expression of BICRA mRNA (PMID 33138996)
- [perfluorooctane sulfonic acid co-treated with perfluorooctanoic acid co-treated with perfluoro-n-nonanoic acid] results in increased expression of BMP4 mRNA (PMID 33138996)
- [perfluorooctane sulfonic acid co-treated with perfluorooctanoic acid co-treated with perfluoro-n-nonanoic acid] results in increased expression of BNC1 mRNA (PMID 33138996)
- [Hydrocarbons, Chlorinated co-treated with pentabromodiphenyl ether co-treated with perfluorooctane sulfonic acid] results in decreased expression of BRF1B mRNA (PMID 37528559)
- [perfluorooctane sulfonic acid co-treated with perfluorooctanoic acid co-treated with perfluoro-n-nonanoic acid] results in decreased expression of BRPF3B mRNA (PMID 33138996)
- [Hydrocarbons, Chlorinated co-treated with pentabromodiphenyl ether co-treated with perfluorooctane sulfonic acid] results in increased expression of C22H6ORF136 mRNA (PMID 37528559)
- [perfluorooctane sulfonic acid co-treated with perfluorooctanoic acid co-treated with perfluoro-n-nonanoic acid] results in increased expression of C7A mRNA (PMID 33138996)
- [perfluorooctane sulfonic acid co-treated with perfluorooctanoic acid co-treated with perfluoro-n-nonanoic acid] results in increased expression of CA4B mRNA (PMID 33138996)
- [perfluorooctane sulfonic acid co-treated with perfluorooctanoic acid co-treated with perfluoro-n-nonanoic acid] results in increased expression of CACNA1FB mRNA (PMID 33138996)
- [perfluorooctane sulfonic acid co-treated with perfluorooctanoic acid co-treated with perfluoro-n-nonanoic acid] results in increased expression of CACNB2 mRNA (PMID 33138996)
- [perfluorooctane sulfonic acid co-treated with perfluorooctanoic acid co-treated with perfluoro-n-nonanoic acid] results in increased expression of CAPN2B mRNA (PMID 33138996)
- [perfluorooctane sulfonic acid co-treated with perfluorooctanoic acid co-treated with perfluoro-n-nonanoic acid] results in increased expression of CAPNS1 mRNA (PMID 33138996)
- [perfluorooctane sulfonic acid co-treated with perfluorooctanoic acid co-treated with perfluoro-n-nonanoic acid] results in increased expression of CARHSP1 mRNA (PMID 33138996)
- [perfluorooctane sulfonic acid co-treated with perfluorooctanoic acid co-treated with perfluoro-n-nonanoic acid] results in increased expression of CAV1 mRNA (PMID 33138996)
- [perfluorooctane sulfonic acid co-treated with perfluorooctanoic acid co-treated with perfluoro-n-nonanoic acid] results in increased expression of CAV2 mRNA (PMID 33138996)
- [perfluorooctane sulfonic acid co-treated with perfluorooctanoic acid co-treated with perfluoro-n-nonanoic acid] results in increased expression of CAVIN1B mRNA (PMID 33138996)
- [perfluorooctane sulfonic acid co-treated with perfluorooctanoic acid co-treated with perfluoro-n-nonanoic acid] results in increased expression of CBFB mRNA (PMID 33138996)
- [perfluorooctane sulfonic acid co-treated with perfluorooctanoic acid co-treated with perfluoro-n-nonanoic acid] results in increased expression of CCDC85B mRNA (PMID 33138996)
- [perfluorooctane sulfonic acid co-treated with perfluorooctanoic acid co-treated with perfluoro-n-nonanoic acid] results in increased expression of CCN1 mRNA (PMID 33138996)
- [perfluorooctane sulfonic acid co-treated with perfluorooctanoic acid co-treated with perfluoro-n-nonanoic acid] results in increased expression of CCND2A mRNA (PMID 33138996)
- [perfluorooctane sulfonic acid co-treated with perfluorooctanoic acid co-treated with perfluoro-n-nonanoic acid] results in increased expression of CD151 mRNA (PMID 33138996)
- [perfluorooctane sulfonic acid co-treated with perfluorooctanoic acid co-treated with perfluoro-n-nonanoic acid] results in increased expression of CD81A mRNA (PMID 33138996)
- [perfluorooctane sulfonic acid co-treated with perfluorooctanoic acid co-treated with perfluoro-n-nonanoic acid] results in increased expression of CD82B mRNA (PMID 33138996)
- [perfluorooctane sulfonic acid co-treated with perfluorooctanoic acid co-treated with perfluoro-n-nonanoic acid] results in increased expression of CD9A mRNA (PMID 33138996)
- [perfluorooctane sulfonic acid co-treated with perfluorooctanoic acid co-treated with perfluoro-n-nonanoic acid] results in increased expression of CDAB mRNA (PMID 33138996)
- [Hydrocarbons, Chlorinated co-treated with pentabromodiphenyl ether co-treated with perfluorooctane sulfonic acid] results in decreased expression of CDC27 mRNA (PMID 37528559)
- [perfluorooctane sulfonic acid co-treated with perfluorooctanoic acid co-treated with perfluoro-n-nonanoic acid] results in increased expression of CDC42EP5 mRNA (PMID 33138996)
- [perfluorooctane sulfonic acid co-treated with perfluorooctanoic acid co-treated with perfluoro-n-nonanoic acid] results in increased expression of CDH13 mRNA (PMID 33138996)
- [Hydrocarbons, Chlorinated co-treated with pentabromodiphenyl ether co-treated with perfluorooctane sulfonic acid] results in increased expression of CDH5 mRNA (PMID 37528559)
- [perfluorooctane sulfonic acid co-treated with perfluorooctanoic acid co-treated with perfluoro-n-nonanoic acid] results in decreased expression of CDK12 mRNA (PMID 33138996)
- [Hydrocarbons, Chlorinated co-treated with pentabromodiphenyl ether co-treated with perfluorooctane sulfonic acid] results in increased expression of CDK14 mRNA (PMID 37528559)
- [perfluorooctane sulfonic acid co-treated with perfluorooctanoic acid co-treated with perfluoro-n-nonanoic acid] results in increased expression of CDON mRNA (PMID 33138996)
- [perfluorooctane sulfonic acid co-treated with perfluorooctanoic acid co-treated with perfluoro-n-nonanoic acid] results in increased expression of CEBPB mRNA (PMID 33138996)
- [perfluorooctane sulfonic acid co-treated with perfluorooctanoic acid co-treated with perfluoro-n-nonanoic acid] results in increased expression of CEBPD mRNA (PMID 33138996)
- [Hydrocarbons, Chlorinated co-treated with pentabromodiphenyl ether co-treated with perfluorooctane sulfonic acid] results in increased expression of CELA1 mRNA (PMID 37528559)
- [perfluorooctane sulfonic acid co-treated with perfluorooctanoic acid co-treated with perfluoro-n-nonanoic acid] results in decreased expression of CEP152 mRNA (PMID 33138996)
- [perfluorooctane sulfonic acid co-treated with perfluorooctanoic acid co-treated with perfluoro-n-nonanoic acid] results in decreased expression of CEP170B mRNA (PMID 33138996)
- [perfluorooctane sulfonic acid co-treated with perfluorooctanoic acid co-treated with perfluoro-n-nonanoic acid] results in decreased expression of CEP192 mRNA (PMID 33138996)
- [Hydrocarbons, Chlorinated co-treated with pentabromodiphenyl ether co-treated with perfluorooctane sulfonic acid] results in increased expression of CEPT1B mRNA (PMID 37528559)
- [perfluorooctane sulfonic acid co-treated with perfluorooctanoic acid co-treated with perfluoro-n-nonanoic acid] results in increased expression of CFAP36 mRNA (PMID 33138996)
- [perfluorooctane sulfonic acid co-treated with perfluorooctanoic acid co-treated with perfluoro-n-nonanoic acid] results in increased expression of CFTR mRNA (PMID 33138996)
- [perfluorooctane sulfonic acid co-treated with perfluorooctanoic acid co-treated with perfluoro-n-nonanoic acid] results in decreased expression of CGNB mRNA (PMID 33138996)
- [perfluorooctane sulfonic acid co-treated with perfluorooctanoic acid co-treated with perfluoro-n-nonanoic acid] results in decreased expression of CHD7 mRNA (PMID 33138996)
- [perfluorooctane sulfonic acid co-treated with perfluorooctanoic acid co-treated with perfluoro-n-nonanoic acid] results in decreased expression of CHD9 mRNA (PMID 33138996)
- [Hydrocarbons, Chlorinated co-treated with pentabromodiphenyl ether co-treated with perfluorooctane sulfonic acid] results in decreased expression of CLASRP mRNA (PMID 37528559)
- [perfluorooctane sulfonic acid co-treated with perfluorooctanoic acid co-treated with perfluoro-n-nonanoic acid] results in increased expression of CMKLR1 mRNA (PMID 33138996)
- [perfluorooctane sulfonic acid co-treated with perfluorooctanoic acid co-treated with perfluoro-n-nonanoic acid] results in increased expression of CMTM4 mRNA (PMID 33138996)
- [perfluorooctane sulfonic acid co-treated with perfluorooctanoic acid co-treated with perfluoro-n-nonanoic acid] results in decreased expression of CNOT4A mRNA (PMID 33138996)
- [perfluorooctane sulfonic acid co-treated with perfluorooctanoic acid co-treated with perfluoro-n-nonanoic acid] results in increased expression of CNTD1 mRNA (PMID 33138996)
- [perfluorooctane sulfonic acid co-treated with perfluorooctanoic acid co-treated with perfluoro-n-nonanoic acid] results in increased expression of COL1A1A mRNA (PMID 33138996)
- [perfluorooctane sulfonic acid co-treated with perfluorooctanoic acid co-treated with perfluoro-n-nonanoic acid] results in increased expression of COL5A1 mRNA (PMID 33138996)
- [perfluorooctane sulfonic acid co-treated with perfluorooctanoic acid co-treated with perfluoro-n-nonanoic acid] results in increased expression of COL5A2A mRNA (PMID 33138996)
- [perfluorooctane sulfonic acid co-treated with perfluorooctanoic acid co-treated with perfluoro-n-nonanoic acid] results in increased expression of COL6A1 mRNA (PMID 33138996)
- [perfluorooctane sulfonic acid co-treated with perfluorooctanoic acid co-treated with perfluoro-n-nonanoic acid] results in increased expression of COMTD1 mRNA (PMID 33138996)
- [perfluorooctane sulfonic acid co-treated with perfluorooctanoic acid co-treated with perfluoro-n-nonanoic acid] results in increased expression of CORO2BB mRNA (PMID 33138996)
- [perfluorooctane sulfonic acid co-treated with perfluorooctanoic acid co-treated with perfluoro-n-nonanoic acid] results in increased expression of COTL1 mRNA (PMID 33138996)
- [Hydrocarbons, Chlorinated co-treated with pentabromodiphenyl ether co-treated with perfluorooctane sulfonic acid] results in increased expression of CPA4 mRNA (PMID 37528559)
- [Hydrocarbons, Chlorinated co-treated with pentabromodiphenyl ether co-treated with perfluorooctane sulfonic acid] results in increased expression of CPA5 mRNA (PMID 37528559)
- [Hydrocarbons, Chlorinated co-treated with pentabromodiphenyl ether co-treated with perfluorooctane sulfonic acid] results in increased expression of CPB1 mRNA (PMID 37528559)
- [perfluorooctane sulfonic acid co-treated with perfluorooctanoic acid co-treated with perfluoro-n-nonanoic acid] results in increased expression of CPNE4B mRNA (PMID 33138996)
- [perfluorooctane sulfonic acid co-treated with perfluorooctanoic acid co-treated with perfluoro-n-nonanoic acid] results in increased expression of CPS1 mRNA (PMID 33138996)
- [perfluorooctane sulfonic acid co-treated with perfluorooctanoic acid co-treated with perfluoro-n-nonanoic acid] results in increased expression of CRABP2B mRNA (PMID 33138996)
- [perfluorooctane sulfonic acid co-treated with perfluorooctanoic acid co-treated with perfluoro-n-nonanoic acid] results in increased expression of CREB5 mRNA (PMID 33138996)
- [perfluorooctane sulfonic acid co-treated with perfluorooctanoic acid co-treated with perfluoro-n-nonanoic acid] results in increased expression of CRHR2 mRNA (PMID 33138996)
- [perfluorooctane sulfonic acid co-treated with perfluorooctanoic acid co-treated with perfluoro-n-nonanoic acid] results in increased expression of CRISPLD2 mRNA (PMID 33138996)
- [perfluorooctane sulfonic acid co-treated with perfluorooctanoic acid co-treated with perfluoro-n-nonanoic acid] results in increased expression of CRTAP mRNA (PMID 33138996)
- [Hydrocarbons, Chlorinated co-treated with pentabromodiphenyl ether co-treated with perfluorooctane sulfonic acid] results in decreased expression of CRYZL1 mRNA (PMID 37528559)
- [perfluorooctane sulfonic acid co-treated with perfluorooctanoic acid co-treated with perfluoro-n-nonanoic acid] results in increased expression of CSRP1A mRNA (PMID 33138996)
- [perfluorooctane sulfonic acid co-treated with perfluorooctanoic acid co-treated with perfluoro-n-nonanoic acid] results in increased expression of CSRP1B mRNA (PMID 33138996)
- [perfluorooctane sulfonic acid co-treated with perfluorooctanoic acid co-treated with perfluoro-n-nonanoic acid] results in increased expression of CTSBB mRNA (PMID 33138996)
- [perfluorooctane sulfonic acid co-treated with perfluorooctanoic acid co-treated with perfluoro-n-nonanoic acid] results in increased expression of CTSK mRNA (PMID 33138996)
- [perfluorooctane sulfonic acid co-treated with perfluorooctanoic acid co-treated with perfluoro-n-nonanoic acid] results in increased expression of CXCL14 mRNA (PMID 33138996)
- [perfluorooctane sulfonic acid co-treated with perfluorooctanoic acid co-treated with perfluoro-n-nonanoic acid] results in increased expression of CYB5R2 mRNA (PMID 33138996)
- [perfluorooctane sulfonic acid co-treated with perfluorooctanoic acid co-treated with perfluoro-n-nonanoic acid] results in increased expression of CYP11A1.2 mRNA (PMID 33138996)
- [perfluorooctane sulfonic acid co-treated with perfluorooctanoic acid co-treated with perfluoro-n-nonanoic acid] results in increased expression of CYP19A1A mRNA (PMID 33138996)
- [Petroleum analog co-treated with aroclor 1242 co-treated with Chlorodiphenyl (54% Chlorine) co-treated with aroclor 1260 co-treated with Polychlorinated Biphenyls co-treated with pentabromodiphenyl ether co-treated with perfluorooctane sulfonic acid] results in increased expression of CYP1A mRNA (PMID 23266412)
- [perfluorooctane sulfonic acid co-treated with perfluorooctanoic acid co-treated with perfluoro-n-nonanoic acid] results in increased expression of DAG1 mRNA (PMID 33138996)
- [perfluorooctane sulfonic acid co-treated with perfluorooctanoic acid co-treated with perfluoro-n-nonanoic acid] results in increased expression of DAO.2 mRNA (PMID 33138996)
- [Hydrocarbons, Chlorinated co-treated with pentabromodiphenyl ether co-treated with perfluorooctane sulfonic acid] results in decreased expression of DDX42 mRNA (PMID 37528559)
- [Hydrocarbons, Chlorinated co-treated with pentabromodiphenyl ether co-treated with perfluorooctane sulfonic acid] results in decreased expression of DEPDC5 mRNA (PMID 37528559)
- [Hydrocarbons, Chlorinated co-treated with pentabromodiphenyl ether co-treated with perfluorooctane sulfonic acid] results in increased expression of DEPTOR mRNA (PMID 37528559)
- [perfluorooctane sulfonic acid co-treated with perfluorooctanoic acid co-treated with perfluoro-n-nonanoic acid] results in increased expression of DFFB mRNA (PMID 33138996)
- [perfluorooctane sulfonic acid co-treated with perfluorooctanoic acid co-treated with perfluoro-n-nonanoic acid] results in increased expression of DGKAA mRNA (PMID 33138996)
- [perfluorooctane sulfonic acid co-treated with perfluorooctanoic acid co-treated with perfluoro-n-nonanoic acid] results in increased expression of DGKH mRNA (PMID 33138996)
- [perfluorooctane sulfonic acid co-treated with perfluorooctanoic acid co-treated with perfluoro-n-nonanoic acid] results in decreased expression of DHX57 mRNA (PMID 33138996)
- [perfluorooctane sulfonic acid co-treated with perfluorooctanoic acid co-treated with perfluoro-n-nonanoic acid] results in increased expression of DHX58 mRNA (PMID 33138996)
- [Hydrocarbons, Chlorinated co-treated with pentabromodiphenyl ether co-treated with perfluorooctane sulfonic acid] results in increased expression of DIMT1L mRNA (PMID 37528559)
- [perfluorooctane sulfonic acid co-treated with perfluorooctanoic acid co-treated with perfluoro-n-nonanoic acid] results in increased expression of DLC1 mRNA (PMID 33138996)
- [Hydrocarbons, Chlorinated co-treated with pentabromodiphenyl ether co-treated with perfluorooctane sulfonic acid] results in decreased expression of DLG1B mRNA (PMID 37528559)
- [perfluorooctane sulfonic acid co-treated with perfluorooctanoic acid co-treated with perfluoro-n-nonanoic acid] results in increased expression of DMC1 mRNA (PMID 33138996)
- [perfluorooctane sulfonic acid co-treated with perfluorooctanoic acid co-treated with perfluoro-n-nonanoic acid] results in increased expression of DNAH2 mRNA (PMID 33138996)
- [perfluorooctane sulfonic acid co-treated with perfluorooctanoic acid co-treated with perfluoro-n-nonanoic acid] results in increased expression of DNAJB4 mRNA (PMID 33138996)
- [perfluorooctane sulfonic acid co-treated with perfluorooctanoic acid co-treated with perfluoro-n-nonanoic acid] results in increased expression of DNAJB6B mRNA (PMID 33138996)
- [perfluorooctane sulfonic acid co-treated with perfluorooctanoic acid co-treated with perfluoro-n-nonanoic acid] results in increased expression of DNMT3BB.1 mRNA (PMID 33138996)
- [perfluorooctane sulfonic acid co-treated with perfluorooctanoic acid co-treated with perfluoro-n-nonanoic acid] results in decreased expression of DOP1B mRNA (PMID 33138996)
- [perfluorooctane sulfonic acid co-treated with perfluorooctanoic acid co-treated with perfluoro-n-nonanoic acid] results in increased expression of DPEP1 mRNA (PMID 33138996)
- [perfluorooctane sulfonic acid co-treated with perfluorooctanoic acid co-treated with perfluoro-n-nonanoic acid] results in increased expression of DPYSL3 mRNA (PMID 33138996)
- [perfluorooctane sulfonic acid co-treated with perfluorooctanoic acid co-treated with perfluoro-n-nonanoic acid] results in increased expression of DSPA mRNA (PMID 33138996)
- [perfluorooctane sulfonic acid co-treated with perfluorooctanoic acid co-treated with perfluoro-n-nonanoic acid] results in increased expression of DVL1A mRNA (PMID 33138996)
- [perfluorooctane sulfonic acid co-treated with perfluorooctanoic acid co-treated with perfluoro-n-nonanoic acid] results in decreased expression of E2F8 mRNA (PMID 33138996)
- [perfluorooctane sulfonic acid co-treated with perfluorooctanoic acid co-treated with perfluoro-n-nonanoic acid] results in increased expression of EHD2B mRNA (PMID 33138996)
- [perfluorooctane sulfonic acid co-treated with perfluorooctanoic acid co-treated with perfluoro-n-nonanoic acid] results in decreased expression of EHMT1B mRNA (PMID 33138996)
- [Hydrocarbons, Chlorinated co-treated with pentabromodiphenyl ether co-treated with perfluorooctane sulfonic acid] results in increased expression of EIF4E3 mRNA (PMID 37528559)
- [Hydrocarbons, Chlorinated co-treated with pentabromodiphenyl ether co-treated with perfluorooctane sulfonic acid] results in increased expression of ELA2 mRNA (PMID 37528559)
- [Hydrocarbons, Chlorinated co-treated with pentabromodiphenyl ether co-treated with perfluorooctane sulfonic acid] results in increased expression of ELA3L mRNA (PMID 37528559)
- [perfluorooctane sulfonic acid co-treated with perfluorooctanoic acid co-treated with perfluoro-n-nonanoic acid] results in increased expression of ELMO3 mRNA (PMID 33138996)
- [perfluorooctane sulfonic acid co-treated with perfluorooctanoic acid co-treated with perfluoro-n-nonanoic acid] results in increased expression of EMP3B mRNA (PMID 33138996)
- [perfluorooctane sulfonic acid co-treated with perfluorooctanoic acid co-treated with perfluoro-n-nonanoic acid] results in increased expression of ENPP6 mRNA (PMID 33138996)
- [perfluorooctane sulfonic acid co-treated with perfluorooctanoic acid co-treated with perfluoro-n-nonanoic acid] results in increased expression of EPDL1 mRNA (PMID 33138996)
- [perfluorooctane sulfonic acid co-treated with perfluorooctanoic acid co-treated with perfluoro-n-nonanoic acid] results in increased expression of EPHA3 mRNA (PMID 33138996)
- [perfluorooctane sulfonic acid co-treated with perfluorooctanoic acid co-treated with perfluoro-n-nonanoic acid] results in increased expression of EPHX4 mRNA (PMID 33138996)
- [Hydrocarbons, Chlorinated co-treated with pentabromodiphenyl ether co-treated with perfluorooctane sulfonic acid] results in decreased expression of ERCC5 mRNA (PMID 37528559)
- [perfluorooctane sulfonic acid co-treated with perfluorooctanoic acid co-treated with perfluoro-n-nonanoic acid] results in increased expression of ESYT1B mRNA (PMID 33138996)
- [Petroleum analog co-treated with aroclor 1242 co-treated with Chlorodiphenyl (54% Chlorine) co-treated with aroclor 1260 co-treated with Polychlorinated Biphenyls co-treated with pentabromodiphenyl ether co-treated with perfluorooctane sulfonic acid] results in increased expression of ETNK1 mRNA (PMID 23266412)
- [perfluorooctane sulfonic acid co-treated with perfluorooctanoic acid co-treated with perfluoro-n-nonanoic acid] results in increased expression of ETS2 mRNA (PMID 33138996)
- [perfluorooctane sulfonic acid co-treated with perfluorooctanoic acid co-treated with perfluoro-n-nonanoic acid] results in increased expression of EVLB mRNA (PMID 33138996)
- [perfluorooctane sulfonic acid co-treated with perfluorooctanoic acid co-treated with perfluoro-n-nonanoic acid] results in increased expression of EZH1 mRNA (PMID 33138996)
- [perfluorooctane sulfonic acid co-treated with perfluorooctanoic acid co-treated with perfluoro-n-nonanoic acid] results in increased expression of F13A1B mRNA (PMID 33138996)
- [perfluorooctane sulfonic acid co-treated with perfluorooctanoic acid co-treated with perfluoro-n-nonanoic acid] results in increased expression of F3A mRNA (PMID 33138996)
- [perfluorooctane sulfonic acid co-treated with perfluorooctanoic acid co-treated with perfluoro-n-nonanoic acid] results in increased expression of FABP4A mRNA (PMID 33138996)
- [perfluorooctane sulfonic acid co-treated with perfluorooctanoic acid co-treated with perfluoro-n-nonanoic acid] results in increased expression of FADS6 mRNA (PMID 33138996)
- [Hydrocarbons, Chlorinated co-treated with pentabromodiphenyl ether co-treated with perfluorooctane sulfonic acid] results in decreased expression of FAM184AA mRNA (PMID 37528559)
- [perfluorooctane sulfonic acid co-treated with perfluorooctanoic acid co-treated with perfluoro-n-nonanoic acid] results in decreased expression of FARP2 mRNA (PMID 33138996)
- [perfluorooctane sulfonic acid co-treated with perfluorooctanoic acid co-treated with perfluoro-n-nonanoic acid] results in decreased expression of FAXCA mRNA (PMID 33138996)
- [perfluorooctane sulfonic acid co-treated with perfluorooctanoic acid co-treated with perfluoro-n-nonanoic acid] results in increased expression of FBLN1 mRNA (PMID 33138996)
- [perfluorooctane sulfonic acid co-treated with perfluorooctanoic acid co-treated with perfluoro-n-nonanoic acid] results in increased expression of FBXO36B mRNA (PMID 33138996)
- [Hydrocarbons, Chlorinated co-treated with pentabromodiphenyl ether co-treated with perfluorooctane sulfonic acid] results in increased expression of FCF1 mRNA (PMID 37528559)
- [perfluorooctane sulfonic acid co-treated with perfluorooctanoic acid co-treated with perfluoro-n-nonanoic acid] results in increased expression of FERMT1 mRNA (PMID 33138996)
- [Hydrocarbons, Chlorinated co-treated with pentabromodiphenyl ether co-treated with perfluorooctane sulfonic acid] results in decreased expression of FERRY3 mRNA (PMID 37528559)
- [perfluorooctane sulfonic acid co-treated with perfluorooctanoic acid co-treated with perfluoro-n-nonanoic acid] results in increased expression of FGF2 mRNA (PMID 33138996)
- [perfluorooctane sulfonic acid co-treated with perfluorooctanoic acid co-treated with perfluoro-n-nonanoic acid] results in increased expression of FGL2A mRNA (PMID 33138996)
- [Hydrocarbons, Chlorinated co-treated with pentabromodiphenyl ether co-treated with perfluorooctane sulfonic acid] results in increased expression of FHL1A mRNA (PMID 37528559)
- [perfluorooctane sulfonic acid co-treated with perfluorooctanoic acid co-treated with perfluoro-n-nonanoic acid] results in increased expression of FKBP1B mRNA (PMID 33138996)
